Organism: Halobacterium salinarum (strain ATCC 29341 / DSM 671 / R1)

Member: Probable GTP 3',8-cyclase, gene moaA (OE_1142F), UniProt B0R2L5, EC 4.1.99.22
  GTP + AH2 + S-adenosyl-L-methionine = (8S)-3',8-cyclo-7,8-dihydroguanosine 5'-triphosphate + 5'-deoxyadenosine + L-methionine + A + H(+) [RHEA:49576]
  Cofactors: [4Fe-4S] cluster
  Function: Catalyzes the cyclization of GTP to (8S)-3',8-cyclo-7,8-dihydroguanosine 5'-triphosphate.
  Evidence for the pathway: by sequence model
Member: Probable cyclic pyranopterin monophosphate synthase, gene moaC (OE_2825F), UniProt B0R591, EC 4.6.1.17
  (8S)-3',8-cyclo-7,8-dihydroguanosine 5'-triphosphate = cyclic pyranopterin phosphate + diphosphate [RHEA:49580]
  Evidence for the pathway: by sequence model

Pathway: molybdopterin biosynthesis (cofactor biosynthesis) in Halobacterium salinarum (strain ATCC 29341 / DSM 671 / R1).
